Pathway figure: Profound changes in cerebrospinal fluid proteome and metabolic profile are associated with congenital hydrocephalus
Paper: Profound changes in cerebrospinal fluid proteome and metabolic profile are associated with congenital hydrocephalus. Alicia Requena-Jimenez, et al. J Cereb Blood Flow Metab. 2021 Dec;41(12):3400-3414. PMC8669293, F4
Candidate Homo sapiens genes, from OCR of the figure and alias matching: ALDH1L1, CP, MATK, FLT4, HSP90AA1, NTRK3

Caption: ALDH1L1 I in silico protein-protein IPA network analysis and its canonical pathways. ALDH1L1 molecular network and interrelationships with Xenobiotic pathways and Folate Transformation I. Orange arrows indicate the molecules that fall in the specific canonical pathway. Grey arrows show network intrarelationships. Ephrin type A receptor 5 precursor (EPHA5); Reactive Oxygen Species 1 (ROS1); Protein Tyrosine Kinase (PTK); Megakaryocyte-Associated Tyrosine Kinase (MATK); FMS-related tyrosine Kinase 4 (FLT4); Neurotrophic Receptor Tyrosine Kinase 3 (NTRK3); Heat Shock Protein 90 Alpha; family class A; member 1 (HSP90AA1); Aldehyde Dehydrogenase 1 L1 (ADH1L1); 1-Phospholipase C Epsilon 1 (PLCE1); E3 Ubiquitin-protein ligase type Rsp5 (Rsp5) Phospholipase (PLC); Protein Kinase c (PKc); Phospholipase C Beta 2 (PLCB2); A Kinase anchoring protein (AKAP);Protein Kinase a (PKa).
